Amyotrophic lateral sclerosis (ALS)
KEGG disease H00058
Also called: Lou Gehrig disease
Category: Neurodegenerative disease

Amyotrophic lateral sclerosis (ALS) is a neurodegenerative disorder characterized by a progressive degeneration of motor neurons in the brain and spinal cord. In 90% of patients, ALS is sporadic, with no clear genetic linkage. On the other hand, the remaining 10% of cases show familial inheritance, with mutations in SOD1, TDP43(TARDBP), FUS, or C9orf72 genes being the most frequent causes. In spite of such difference, familial ALS and sporadic ALS have similarities in their pathological features. Proposed disease mechanisms contributing to motor neuron degeneration in ALS are: impaired proteostasis, aberrant RNA processing, mitochondrial disfunction and oxidative stress, microglia activation, and axonal dysfunction.

## Genes
(ALS1) SOD1 (superoxide dismutase 1)
(ALS1) NEFH (neurofilament heavy chain)
(ALS1) PRPH (peripherin)
(ALS1) DCTN1 (dynactin subunit 1)
(ALS2) ALS2 (alsin Rho guanine nucleotide exchange factor ALS2)
(ALS4) SETX (senataxin)
(ALS5) SPG11 (SPG11 vesicle trafficking associated, spatacsin)
(ALS6) FUS (FUS RNA binding protein)
(ALS8) VAPB (VAMP associated protein B and C)
(ALS9) ANG (angiogenin)
(ALS10) TARDBP (TAR DNA binding protein)
(ALS11) FIG4 (FIG4 phosphoinositide 5-phosphatase)
(ALS12) OPTN (optineurin)
(ALS15) UBQLN2 (ubiquilin 2)
(ALS16) SIGMAR1 (sigma non-opioid intracellular receptor 1)
(ALS18) PFN1 (profilin 1)
(ALS19) ERBB4 (erb-b2 receptor tyrosine kinase 4)
(ALS20) HNRNPA1 (heterogeneous nuclear ribonucleoprotein A1)
(ALS21) MATR3 (matrin 3)
(ALS23) ANXA11 (annexin A11)
(ALS24) NEK1 (NIMA related kinase 1)
(ALS25) KIF5A (kinesin family member 5A)
(ALS26) TIA1 (TIA1 cytotoxic granule associated RNA binding protein)
(ALS27) SPTLC1 (serine palmitoyltransferase long chain base subunit 1)
(ALS28) LRP12 (LDL receptor related protein 12)
(ALSPDC) TRPM7 (transient receptor potential cation channel subfamily M member 7)
(ALSPDC) MAPT (microtubule associated protein tau)

## Pathways
PI3K-Akt signaling pathway (hsa04151)
Autophagy - animal (hsa04140)
Mitophagy - animal (hsa04137)

## Networks
Amyotrophic lateral sclerosis (nt06464)
Pathways of neurodegeneration (nt06466)
Autophagy (nt06532)
Unfolded protein response (nt06534)
Mitophagy (nt06536)
Cytoskeleton in neurons (nt06541)
NRG-ERBB signaling (nt06543)
Cornified envelope formation (nt06545)
Spliceosome (nt06547)
Lysosome biogenesis (nt06550)
Lysosome (nt06551)

## Drugs
Riluzole
Edaravone
Sodium phenylbutyrate and taurursodiol
Tofersen (SOD1 mutated)

## Disease pathway maps
Amyotrophic lateral sclerosis (hsa05014)

## Subgroups
Frontotemporal dementia and amyotrophic lateral sclerosis
Amyotrophic lateral sclerosis and Parkinsonism-dementia complex (ALSPDC)

## Classification
Human diseases in ICD-11 classification > 08 Diseases of the nervous system > Motor neuron diseases or related disorders > 8B60  Motor neuron disease
Pathway-based classification of diseases > Replication, repair and transcription > nt06547  Spliceosome
Pathway-based classification of diseases > Signal transduction > nt06543  NRG-ERBB signaling
Pathway-based classification of diseases > Cellular processes > nt06534  Unfolded protein response
Pathway-based classification of diseases > Cellular processes > nt06532  Autophagy
Pathway-based classification of diseases > Cellular processes > nt06536  Mitophagy
Pathway-based classification of diseases > Cellular processes > nt06550  Lysosome biogenesis
Pathway-based classification of diseases > Cellular processes > nt06551  Lysosome
Pathway-based classification of diseases > Cellular processes > nt06541  Cytoskeleton in neurons
Pathway-based classification of diseases > Cellular processes > nt06545  Cornified envelope formation

## Comment
Affected region: motor cortex, brain stem, spinal cord
Microscopic lesion: hyaline inclusions

## Cross-references
ICD-11: 8B60.0
MeSH: D000690
OMIM: 105400 205100 602433 602099 608030 608627 611895 612069 612577 613435 300857 614373 614808 615515 615426 606070 617839 617839 617892 617921 619133 620285 620452 105500

## References
Hardiman O et al. Amyotrophic lateral sclerosis. Nat Rev Dis Primers 3:17071 (2017) doi:10.1038/nrdp.2017.71
Yamashita S and Ando Y. Genotype-phenotype relationship in hereditary amyotrophic lateral sclerosis. Transl Neurodegener 4:13 (2015) doi:10.1186/s40035-015-0036-y
Valentine JS et al. Copper-zinc superoxide dismutase and amyotrophic lateral sclerosis. Annu Rev Biochem 74:563-93 (2005) PMID:15952898 [ALS1]
Chen YZ et al. DNA/RNA helicase gene mutations in a form of juvenile amyotrophic lateral sclerosis (ALS4). Am J Hum Genet 74:1128-35 (2004) PMID:15106121 [ALS4]
Vance C et al. Mutations in FUS, an RNA processing protein, cause familial amyotrophic lateral sclerosis type 6. Science 323:1208-11 (2009) PMID:19251628 [ALS6]
Greenway MJ et al. ANG mutations segregate with familial and 'sporadic' amyotrophic lateral sclerosis. Nat Genet 38:411-3 (2006) PMID:16501576 [ALS9]
Rutherford NJ et al. Novel mutations in TARDBP (TDP-43) in patients with familial amyotrophic lateral sclerosis. PLoS Genet 4:e1000193 (2008) PMID:18802454 [ALS10]
Chow CY et al. Deleterious variants of FIG4, a phosphoinositide phosphatase, in patients with ALS. Am J Hum Genet 84:85-8 (2009) PMID:19118816 [ALS11]
Maruyama H et al. Mutations of optineurin in amyotrophic lateral sclerosis. Nature 465:223-6 (2010) PMID:20428114 [ALS12]
Mathis S et al. Genetics of amyotrophic lateral sclerosis: A review. J Neurol Sci 399:217-226 (2019) PMID:30870681 [ALS1-ALS23]
Brenner D et al. NEK1 mutations in familial amyotrophic lateral sclerosis. Brain 139:e28 (2016) PMID:26945885 [ALS24]
Nicolas A et al. Genome-wide Analyses Identify KIF5A as a Novel ALS Gene. Neuron 97:1268-1283.e6 (2018) PMID:29566793 [ALS25]
Mackenzie IR et al. TIA1 Mutations in Amyotrophic Lateral Sclerosis and Frontotemporal Dementia Promote Phase Separation and Alter Stress Granule Dynamics. Neuron 95:808-816.e9 (2017) PMID:28817800 [ALS26]
Mohassel P et al. Childhood amyotrophic lateral sclerosis caused by excess sphingolipid synthesis. Nat Med 27:1197-1204 (2021) PMID:34059824 [ALS27]
Kume K et al. CGG repeat expansion in LRP12 in amyotrophic lateral sclerosis. Am J Hum Genet 110:1086-1097 (2023) PMID:37339631 [ALS28]
Hermosura MC et al. A TRPM7 variant shows altered sensitivity to magnesium that may contribute to the pathogenesis of two Guamanian neurodegenerative disorders. Proc Natl Acad Sci U S A 102:11510-5 (2005) PMID:16051700 [ALSPDC]
Sundar PD et al. Two sites in the MAPT region confer genetic risk for Guam ALS/PDC and dementia. Hum Mol Genet 16:295-306 (2007) PMID:17185385 [ALSPDC]
Hata Y et al. Nitrative Stress and Tau Accumulation in Amyotrophic Lateral Sclerosis/Parkinsonism-Dementia Complex (ALS/PDC) in the Kii Peninsula, Japan. Front Neurosci 11:751 (2017) PMID:29403345 [ALSPDC]
